Hesperetin 7-O-glucoside (cpd15128) in ModelSEED biochemistry

formula C22H24O11, charge 0, mass 464.0; SMILES COc1ccc([C@@H]2CC(=O)c3c(O)cc(O[C@@H]4O[C@H](CO)[C@@H](O)[C@H](O)[C@H]4O)cc3O2)cc1O; InChIKey ADSYMQORONDIDD-ZJHVPRRPSA-N

Synonyms: (2S)-5-hydroxy-2-(3-hydroxy-4-methoxyphenyl)-4-oxo-3,4-dihydro-2H-chromen-7-yl beta-D-glucopyranoside; (2S)-hesperetin 7-O-beta-D-glucoside; Eriodictiol-7-glucoside

KEGG C16422; ChEBI 59015

Formed in:
- UDP-glucose + Hesperetin => UDP + H+ + Hesperetin 7-O-glucoside (rxn07811, EC 2.4.1.185)
Consumed in:
- UDP-L-rhamnose + Hesperetin 7-O-glucoside <=> UDP + H+ + Neohesperidin (rxn07812, EC 2.4.1.236)